Caption: Upon exposure to antigen and the proper interleukin milieu, CD4+ Th0 cells commit to either the Th1 or the Th2 lineage. As classically described, ‘type 1’ immune responses are typified by proliferation and activation of Th1 cells via exposure to certain interleukins including IL-12 and IL-18. Activated Th1 cells release characteristic cytokines such as IL-2 and interferon γ (INFγ) (among others) in response to pathogens. The ‘type 2’ response is typified by proliferation and activation of Th2 cells and release of their characteristic cytokines IL-4, IL-5 and IL-13 (among others) in response to extracellular, for example, parasitic, pathogens. How the appropriate immune response is chosen upon a particular threat has been the focus of much research and debate. Cells that first encounter invading pathogens (antigen-presenting cells) present foreign antigens to Th0 cells. Antigen presentation in combination with secretion of specific cytokines promotes the commitment of Th0 cells towards one lineage over another, and the initiation of a counter immune response to the infection (reviewed in REF. ). In the presence of an antigen, direct stimulation of ST2L or exposure to IL-4 appears to be sufficient for the activation of Th2 cells and the release of Th2-associated cytokines. Exposure to IL-33 results in chemotaxis of Th2 cells and the release of Th2-associated cytokines. IL-33 can coax the release of Th2-associated cytokines from mast cells as well as basophils. IL-33 might also promote superoxide production and degranulation of eosinophils. Interestingly, recent evidence hints at a more promiscuous role for IL-33 as it has been found to induce INFγ release from antigen-exposed Th2 cells, natural killer (NK) cells and invariant NK T cells. To regulate this IL-33 mediated type 2 response, soluble ST2 (sST2) in the extracellular environment might act as a decoy, binding free IL-33 available to ST2L. Recently, it has been shown that a soluble form of the IL-1 receptor accessory protein (IL-1RAcP) might serve as a co-decoy, enhancing the ability of sST2 to inhibit IL-33 signalling.
Paper: The IL-33/ST2 pathway: therapeutic target and novel biomarker. Rahul Kakkar, et al. Nat Rev Drug Discov. ;7(10):827-840. PMC4277436, Figure 2
Pathway figure: IL-33/ST2 pathway: therapeutic target and novel biomarker
